Drug: Butanilicaine (INN)
KEGG drug D07284

[Properties]
  Formula: C13H19ClN2O
  Exact mass: 254.1186
  Mol weight: 254.75

[Efficacy]
  Anesthetic (local)

[Class]
  Neuropsychiatric agent
  DG02030  Anesthetics
  DG01675  Local anesthetic
  DG01673  Amide type local anesthetic

[Classification]
  Anatomical Therapeutic Chemical (ATC) classification > N NERVOUS SYSTEM > N01 ANESTHETICS > N01B ANESTHETICS, LOCAL > N01BB Amides > N01BB05 Butanilicaine
  Drug groups > Neuropsychiatric agent > DG02030  Anesthetics > DG01675  Local anesthetic > DG01673  Amide type local anesthetic

[Comment]
  ATC code: N01BB05

[Cross-references]
  CAS: 3785-21-5
  PubChem: 51091621
  ChEBI: 55518
  LigandBox: D07284
  J-GLOBAL: J8.254F
